SLC12A1 (Homo sapiens): relations recorded in Comparative Toxicogenomics Database
Pathway Commons computed the links between genes from records about chemicals. Many just mean that two genes share a chemical or a treatment in the cited papers.

SLC12A1 is affected by 17beta-estradiol [PMID 31614463, 32622090]; CGP 52608 [PMID 28238834]; S-(1,2-dichlorovinyl)-L-cysteine [PMID 35811015]; aflatoxin B1 [PMID 27153756]; benzo[a]pyrene [PMID 27901495]; chloroquine [PMID 22791344]; fulvestrant [PMID 31601247]; lipopolysaccharide [PMID 35811015]; zinc oxide [PMID 27185063]; zoledronic acid [PMID 24714768].
SLC12A1 is in a complex with RORA.